MNXR131802: carboxylesterase

Reaction: 4-methylumbelliferyl butyate (MNXM166422) + H2O (WATER) = H(+) (MNXM1) + 4-methylumbelliferone (MNXM3866) + butanoate (MNXM458)
Mass and charge balanced.
EC numbers: 3.1.1.1 (carboxylesterase)

The same reaction in each source database:
- SABIO-RK 13162: H2O + 4-Methylumbelliferyl butyrate = Butanoate + 4-Methylumbelliferone
